Curated chemical-gene interactions, Comparative Toxicogenomics Database
Organism: Primates

Interactions in context:
- PIPOX protein results in increased oxidation of the compound (PMID 10772957)

Compound: pipecolic acid (MeSH C031345)
